Ubiquinone biosynthesis in Salmonella choleraesuis (strain SC-B67)

Class: Cofactor biosynthesis

Member: 4-hydroxybenzoate octaprenyltransferase, gene ubiA (SCH_4113), UniProt Q57GZ3, EC 2.5.1.39
  all-trans-octaprenyl diphosphate + 4-hydroxybenzoate = 4-hydroxy-3-(all-trans-octaprenyl)benzoate + diphosphate [RHEA:27782]
  Cofactors: Mg(2+)
  Location: Cell inner membrane; Multi-pass membrane protein
  Evidence for the pathway: by sequence model
Member: Chorismate pyruvate-lyase, gene ubiC (SCH_4112), UniProt Q57GZ4, EC 4.1.3.40
  chorismate = 4-hydroxybenzoate + pyruvate [RHEA:16505]
  Location: Cytoplasm
  Function: Removes the pyruvyl group from chorismate, with concomitant aromatization of the ring, to provide 4-hydroxybenzoate (4HB) for the ubiquinone pathway.
  Evidence for the pathway: by sequence model
Member: 3-octaprenyl-4-hydroxybenzoate carboxy-lyase, gene ubiD (SCH_3876), UniProt Q57HN0, EC 4.1.1.98
  a 4-hydroxy-3-(all-trans-polyprenyl)benzoate + H(+) = a 2-(all-trans-polyprenyl)phenol + CO2 [RHEA:41680]
  Cofactors: prenylated FMN, Mn(2+)
  Location: Cell membrane; Peripheral membrane protein
  Evidence for the pathway: by sequence model
Member: Ubiquinone/menaquinone biosynthesis C-methyltransferase UbiE, gene ubiE (SCH_3868), UniProt Q57HN8, EC 2.1.1.163, 2.1.1.201
  a 2-demethylmenaquinol + S-adenosyl-L-methionine = a menaquinol + S-adenosyl-L-homocysteine + H(+) [RHEA:42640]
  a 2-methoxy-6-(all-trans-polyprenyl)benzene-1,4-diol + S-adenosyl-L-methionine = a 5-methoxy-2-methyl-3-(all-trans-polyprenyl)benzene-1,4-diol + S-adenosyl-L-homocysteine + H(+) [RHEA:28286]
  Evidence for the pathway: by sequence model
Member: Ubiquinone biosynthesis O-methyltransferase, gene ubiG (SCH_2279), UniProt Q57M77, EC 2.1.1.222, 2.1.1.64
  a 3-demethylubiquinol + S-adenosyl-L-methionine = a ubiquinol + S-adenosyl-L-homocysteine + H(+) [RHEA:44380]
  a 3-(all-trans-polyprenyl)benzene-1,2-diol + S-adenosyl-L-methionine = a 2-methoxy-6-(all-trans-polyprenyl)phenol + S-adenosyl-L-homocysteine + H(+) [RHEA:31411]
  Evidence for the pathway: by sequence model
Regulator: Probable protein kinase UbiB, gene ubiB (SCH_3870), UniProt Q57HN6, EC 2.7.-.-
  Location: Cell inner membrane; Multi-pass membrane protein
  Function: Is probably a protein kinase regulator of UbiI activity which is involved in aerobic coenzyme Q (ubiquinone) biosynthesis.
